FCRLA (Homo sapiens): relations recorded in Comparative Toxicogenomics Database
Pathway Commons computed the links between genes from records about chemicals. Many just mean that two genes share a chemical or a treatment in the cited papers.

FCRLA has its expression controlled by TGFB1 [PMID 30165855].
FCRLA is affected by 17beta-estradiol [PMID 30165855]; CGP 52608 [PMID 28238834]; Mercury [PMID 16823088]; aflatoxin B1 [PMID 21641981]; benzene [PMID 19162166]; benzo[a]pyrene [PMID 27901495, 32234424]; bisphenol A [PMID 31601247]; cadmium atom [PMID 21120746, 35301059]; capecitabine [PMID 36183961]; doxorubicin [PMID 29803840, 30031762]; ethanol [PMID 31059573]; ethyl methanesulfonate [PMID 23649840]; formaldehyde [PMID 23649840]; fragrance [PMID 24768652]; methylisothiazolinone [PMID 31629900]; nickel atom [PMID 25583101]; sodium arsenite [PMID 29301061]; temozolomide [PMID 31758290]; zoledronic acid [PMID 24714768].
FCRLA is in a complex with RORA.